# transporter
Organism: Homo sapiens
Source: Wang, function

Members (6):
- HGS, KPNB1, RALB, SLC25A4, SNX6, STXBP1